# Empagliflozin, linagliptin and metformin hydrochloride
KEGG drug D11856
Also called: Trijardy xr (TN)

## Properties
* Component: Empagliflozin, Linagliptin, Metformin hydrochloride

## Efficacy
* Antidiabetic

## Diseases
* Type 2 diabetes mellitus

## Class
* Antidiabetic agent
* DG02044  Hypoglycemic agent
* DG03228  Combination of metformin, DPP-4 inhibitor and SGLT2 inhibitor

## Classification
* Anatomical Therapeutic Chemical (ATC) classification > A ALIMENTARY TRACT AND METABOLISM > A10 DRUGS USED IN DIABETES > A10B BLOOD GLUCOSE LOWERING DRUGS, EXCL. INSULINS > A10BD Combinations of oral blood glucose lowering drugs > A10BD27 Metformin, linagliptin and empagliflozin
* USP drug classification > Blood Glucose Regulators > Antidiabetic Combinations > Empagliflozin/ Linagliptin/ Metformin Hydrochloride
* Drug groups > Antidiabetic agent > DG02044  Hypoglycemic agent > DG03228  Combination of metformin, DPP-4 inhibitor and SGLT2 inhibitor
* Drug classes > Antidiabetic agent > DG02044  Hypoglycemic agent

## Comment
* ATC code: A10BD27
* Product: D11856<US>

## Cross-references
* PubChem: 433774531
